Curated chemical-gene interactions, Comparative Toxicogenomics Database
Organism: Homo sapiens

The compound results in increased expression of protein:
- BAK1, BAX, ICAM1, PYCARD, SELE, VCAM1 (PMID 26901245)
- HMOX1, NQO1 (PMID 25742418)
- NLRP3, RIPK3 (PMID 30378427)
- SQSTM1 (PMID 27393035)

The compound results in increased expression of mRNA:
- CASP1, IL1B, NLRP3 (PMID 26901245)
- BACH1 (PMID 27393035)
- NFE2L2 (PMID 25742418)

The compound results in increased cleavage of protein:
- CASP1, CASP4, CASP5 (PMID 30378427)

The compound results in increased expression of protein modified form:
- CASP3, H2AX (PMID 27989139)

The compound results in increased phosphorylation of protein:
- MAPK8, MAPK9 (PMID 27393035)

The compound results in decreased expression of protein:
- BCL2 (PMID 26901245)

The compound results in increased secretion of protein:
- IL1B (PMID 30378427)

The compound results in increased secretion of protein modified form:
- IL1B (PMID 26901245)

The compound results in increased ubiquitination of protein:
- KEAP1 (PMID 25742418)

The compound affects the localization of protein:
- MLKL (PMID 30378427)

The compound results in decreased ubiquitination of protein:
- NFE2L2 (PMID 25742418)

The compound affects the expression of mRNA:
- RAD51 (PMID 27989139)

The compound affects the expression of protein:
- RAD51 (PMID 27989139)

Interactions in context:
- BACH1 protein inhibits the reaction [the compound results in increased expression of HMOX1 protein] (PMID 27393035)
- BACH1 protein inhibits the reaction [the compound results in increased expression of NQO1 protein] (PMID 27393035)
- BACH1 protein inhibits the reaction [the compound results in increased expression of SQSTM1 protein] (PMID 27393035)
- benzyloxycarbonylleucyl-leucyl-leucine aldehyde inhibits the reaction [the compound results in increased degradation of BACH1 protein] (PMID 27393035)
- the compound promotes the reaction [BACH1 protein binds to XPO1 protein] (PMID 27393035)
- the compound promotes the reaction [Cycloheximide results in decreased expression of BACH1 protein] (PMID 27393035)
- the compound results in increased phosphorylation of and affects the localization of and results in increased ubiquitination of and results in increased degradation of and results in decreased activity of and results in increased expression of BACH1 protein (PMID 27393035)
- 2,6-diaminopyridine-3,5-bis(thiocyanate) inhibits the reaction [the compound results in increased secretion of CASP1 protein modified form] (PMID 26901245)
- acetovanillone inhibits the reaction [the compound results in increased secretion of CASP1 protein modified form] (PMID 26901245)
- Acetylcysteine inhibits the reaction [the compound results in increased secretion of CASP1 protein modified form] (PMID 26901245)
- benzyloxycarbonyl-valyl-alanyl-aspartyl-fluoromethane analog inhibits the reaction [the compound results in increased secretion of CASP1 protein modified form] (PMID 26901245)
- Cycloheximide inhibits the reaction [the compound results in increased expression of CASP1 protein] (PMID 26901245)
- Cycloheximide inhibits the reaction [the compound results in increased secretion of CASP1 protein modified form] (PMID 26901245)
- L 709049 inhibits the reaction [the compound results in increased secretion of CASP1 protein modified form] (PMID 26901245)
- MitoTEMPO inhibits the reaction [the compound results in increased secretion of CASP1 protein modified form] (PMID 26901245)
- NLRP3 protein promotes the reaction [the compound results in increased secretion of CASP1 protein modified form] (PMID 26901245)
- Potassium inhibits the reaction [the compound results in increased secretion of CASP1 protein modified form] (PMID 26901245)
- the compound results in increased expression of and results in increased secretion of CASP1 protein (PMID 26901245)
- RAD51 protein inhibits the reaction [the compound results in increased expression of CASP3 protein modified form] (PMID 27989139)
- TP53 protein promotes the reaction [the compound results in increased expression of CASP3 protein modified form] (PMID 27989139)
- acetovanillone inhibits the reaction [the compound results in increased cleavage of GSDMD protein] (PMID 30378427)
- Acetylcysteine inhibits the reaction [the compound results in increased cleavage of GSDMD protein] (PMID 30378427)
- benzyloxycarbonyl-valyl-alanyl-aspartic acid analog inhibits the reaction [the compound results in increased cleavage of GSDMD protein] (PMID 30378427)
- GSDMD protein affects the reaction [the compound results in increased expression of NLRP3 protein] (PMID 30378427)
- GSDMD protein affects the reaction [the compound results in increased secretion of IL1B protein] (PMID 30378427)
- the compound results in increased cleavage of and affects the localization of GSDMD protein (PMID 30378427)
- tyrosyl-valyl-alanyl-aspartal analog inhibits the reaction [the compound results in increased cleavage of GSDMD protein] (PMID 30378427)
- RAD51 protein inhibits the reaction [the compound results in increased expression of H2AX protein modified form] (PMID 27989139)
- TP53 protein promotes the reaction [the compound results in increased expression of H2AX protein modified form] (PMID 27989139)
- pyrazolanthrone inhibits the reaction [the compound results in increased expression of HMOX1 protein] (PMID 27393035)
- SQSTM1 protein promotes the reaction [the compound results in increased expression of HMOX1 protein] (PMID 27393035)
- acetovanillone inhibits the reaction [the compound results in increased expression of ICAM1 protein] (PMID 26901245)
- Acetylcysteine inhibits the reaction [the compound results in increased expression of ICAM1 protein] (PMID 26901245)
- benzyloxycarbonyl-valyl-alanyl-aspartyl-fluoromethane analog inhibits the reaction [the compound results in increased expression of ICAM1 protein] (PMID 26901245)
- L 709049 inhibits the reaction [the compound results in increased expression of ICAM1 protein] (PMID 26901245)
- MitoTEMPO inhibits the reaction [the compound results in increased expression of ICAM1 protein] (PMID 26901245)
- NLRP3 protein promotes the reaction [the compound results in increased expression of ICAM1 protein] (PMID 26901245)
- 2,6-diaminopyridine-3,5-bis(thiocyanate) inhibits the reaction [the compound results in increased secretion of IL1B protein modified form] (PMID 26901245)
- acetovanillone inhibits the reaction [the compound results in increased expression of IL1B protein] (PMID 26901245)
- acetovanillone inhibits the reaction [the compound results in increased secretion of IL1B protein modified form] (PMID 26901245)
- Acetylcysteine inhibits the reaction [the compound results in increased expression of IL1B protein] (PMID 26901245)
- Acetylcysteine inhibits the reaction [the compound results in increased secretion of IL1B protein modified form] (PMID 26901245)
- benzyloxycarbonyl-valyl-alanyl-aspartyl-fluoromethane analog inhibits the reaction [the compound results in increased expression of IL1B protein] (PMID 26901245)
- benzyloxycarbonyl-valyl-alanyl-aspartyl-fluoromethane analog inhibits the reaction [the compound results in increased secretion of IL1B protein modified form] (PMID 26901245)
- Cycloheximide inhibits the reaction [the compound results in increased expression of IL1B protein] (PMID 26901245)
- Cycloheximide inhibits the reaction [the compound results in increased secretion of IL1B protein modified form] (PMID 26901245)
- L 709049 inhibits the reaction [the compound results in increased expression of IL1B protein] (PMID 26901245)
- L 709049 inhibits the reaction [the compound results in increased secretion of IL1B protein modified form] (PMID 26901245)
- MitoTEMPO inhibits the reaction [the compound results in increased expression of IL1B protein] (PMID 26901245)
- MitoTEMPO inhibits the reaction [the compound results in increased secretion of IL1B protein modified form] (PMID 26901245)
- NLRP3 protein promotes the reaction [the compound results in increased secretion of IL1B protein modified form] (PMID 26901245)
- polyethylene glycol 1000 inhibits the reaction [the compound results in increased secretion of IL1B protein] (PMID 30378427)
- Polyethylene Glycol 6000 inhibits the reaction [the compound results in increased secretion of IL1B protein] (PMID 30378427)
- Potassium inhibits the reaction [the compound results in increased secretion of IL1B protein modified form] (PMID 26901245)
- the compound results in increased expression of and results in increased cleavage of IL1B protein (PMID 26901245)
- the compound promotes the reaction [Dinitrochlorobenzene promotes the reaction [KEAP1 protein binds to KEAP1 protein]] (PMID 25742418)
- the compound promotes the reaction [KEAP1 protein binds to KEAP1 protein] (PMID 25742418)
- acetovanillone inhibits the reaction [the compound results in increased expression of MLKL protein] (PMID 30378427)
- Acetylcysteine inhibits the reaction [the compound results in increased expression of MLKL protein] (PMID 30378427)
- the compound results in increased expression of and results in increased phosphorylation of MLKL protein (PMID 30378427)
- NFE2L2 protein promotes the reaction [the compound results in increased expression of SQSTM1 protein] (PMID 27393035)
- SQSTM1 protein promotes the reaction [the compound results in increased expression of NFE2L2 protein] (PMID 27393035)
- the compound results in decreased ubiquitination of and results in increased expression of and affects the localization of and results in increased activity of NFE2L2 protein (PMID 27393035)
- the compound results in increased expression of and affects the localization of and results in increased activity of NFE2L2 protein (PMID 25742418)
- 2,6-diaminopyridine-3,5-bis(thiocyanate) inhibits the reaction [the compound results in decreased ubiquitination of NLRP3 protein modified form] (PMID 26901245)
- acetovanillone inhibits the reaction [the compound results in increased expression of and results in decreased ubiquitination of NLRP3 protein] (PMID 26901245)
- Acetylcysteine inhibits the reaction [the compound results in increased expression of and results in decreased ubiquitination of NLRP3 protein] (PMID 26901245)
- Cycloheximide inhibits the reaction [the compound results in increased expression of NLRP3 protein] (PMID 26901245)
- MitoTEMPO inhibits the reaction [the compound results in increased expression of and results in decreased ubiquitination of NLRP3 protein] (PMID 26901245)
- NLRP3 protein promotes the reaction [the compound results in increased expression of SELE protein] (PMID 26901245)
- NLRP3 protein promotes the reaction [the compound results in increased expression of VCAM1 protein] (PMID 26901245)
- NLRP3 protein results in increased susceptibility to the compound (PMID 26901245)
- the compound results in increased expression of and results in decreased ubiquitination of NLRP3 protein (PMID 26901245)
- SQSTM1 protein promotes the reaction [the compound results in increased expression of NQO1 protein] (PMID 27393035)
- pifithrin inhibits the reaction [the compound results in decreased expression of RAD51 protein] (PMID 27989139)
- RAD51 protein results in decreased susceptibility to the compound (PMID 27989139)
- the compound affects the reaction [TP53 protein binds to RAD51 protein] (PMID 27989139)
- the compound promotes the reaction [Dactinomycin results in decreased expression of RAD51 mRNA] (PMID 27989139)
- TP53 protein promotes the reaction [the compound results in decreased expression of RAD51 protein] (PMID 27989139)
- acetovanillone inhibits the reaction [the compound results in increased expression of SELE protein] (PMID 26901245)
- Acetylcysteine inhibits the reaction [the compound results in increased expression of SELE protein] (PMID 26901245)
- benzyloxycarbonyl-valyl-alanyl-aspartyl-fluoromethane analog inhibits the reaction [the compound results in increased expression of SELE protein] (PMID 26901245)
- L 709049 inhibits the reaction [the compound results in increased expression of SELE protein] (PMID 26901245)
- MitoTEMPO inhibits the reaction [the compound results in increased expression of SELE protein] (PMID 26901245)
- pyrazolanthrone inhibits the reaction [the compound results in increased expression of SQSTM1 protein] (PMID 27393035)
- the compound results in increased expression of and results in increased phosphorylation of TP53 protein (PMID 27989139)
- TP53 protein results in increased susceptibility to the compound (PMID 27989139)
- acetovanillone inhibits the reaction [the compound results in increased expression of VCAM1 protein] (PMID 26901245)
- Acetylcysteine inhibits the reaction [the compound results in increased expression of VCAM1 protein] (PMID 26901245)
- benzyloxycarbonyl-valyl-alanyl-aspartyl-fluoromethane analog inhibits the reaction [the compound results in increased expression of VCAM1 protein] (PMID 26901245)
- L 709049 inhibits the reaction [the compound results in increased expression of VCAM1 protein] (PMID 26901245)
- MitoTEMPO inhibits the reaction [the compound results in increased expression of VCAM1 protein] (PMID 26901245)

Effects on cell and tissue processes:
- GSDMD protein affects the reaction [the compound results in decreased cell growth], in Human Umbilical Vein Endothelial Cells (PMID 30378427)
- the compound results in decreased cell growth, in Human Umbilical Vein Endothelial Cells (PMID 30378427)
- the compound results in increased DNA recombinase assembly, in Mammary Glands, Human, Cell Line, Tumor (PMID 27989139)
- TP53 protein promotes the reaction [the compound results in increased DNA recombinase assembly], in Mammary Glands, Human, Cell Line, Tumor (PMID 27989139)
- the compound results in increased glutathione catabolic process, in Hep G2 Cells (PMID 25742418)
- the compound results in increased positive regulation of apoptotic process, in Mammary Glands, Human, Cell Line, Tumor (PMID 27989139)
- pifithrin inhibits the reaction [the compound results in increased positive regulation of cell death], in Mammary Glands, Human, Cell Line, Tumor (PMID 27989139)
- RAD51 protein inhibits the reaction [the compound results in increased positive regulation of cell death], in Mammary Glands, Human, Cell Line, Tumor (PMID 27989139)
- TP53 protein promotes the reaction [the compound results in increased positive regulation of cell death], in Mammary Glands, Human, Cell Line, Tumor (PMID 27989139)
- the compound results in increased positive regulation of NLRP3 inflammasome complex assembly, in Human Umbilical Vein Endothelial Cells (PMID 26901245)
- Genistein inhibits the reaction [the compound results in increased positive regulation of protein export from nucleus], in Hep G2 Cells (PMID 27393035)
- Genistein inhibits the reaction [[the compound results in increased positive regulation of protein export from nucleus] which affects the localization of BACH1 protein], in Hep G2 Cells (PMID 27393035)
- leptomycin B inhibits the reaction [the compound results in increased positive regulation of protein export from nucleus], in Hep G2 Cells (PMID 27393035)
- leptomycin B inhibits the reaction [[the compound results in increased positive regulation of protein export from nucleus] which affects the localization of BACH1 protein], in Hep G2 Cells (PMID 27393035)
- the compound promotes the reaction [[BACH1 protein binds to XPO1 protein] which results in increased positive regulation of protein export from nucleus], in Hep G2 Cells (PMID 27393035)
- the compound promotes the reaction [[[BACH1 protein binds to XPO1 protein] which results in increased positive regulation of protein export from nucleus] which affects the localization of BACH1 protein], in Hep G2 Cells (PMID 27393035)
- [the compound results in increased phosphorylation of BACH1 protein] which results in increased positive regulation of protein export from nucleus, in Hep G2 Cells (PMID 27393035)
- [[the compound results in increased phosphorylation of BACH1 protein] which results in increased positive regulation of protein export from nucleus] which affects the localization of BACH1 protein, in Hep G2 Cells (PMID 27393035)
- [the compound results in increased positive regulation of protein export from nucleus] which affects the localization of BACH1 protein, in Hep G2 Cells (PMID 27393035)
- the compound affects positive regulation of protein import into nucleus, in Mammary Glands, Human, Cell Line, Tumor (PMID 27989139)
- [the compound affects positive regulation of protein import into nucleus] which affects the localization of RAD51 protein, in Mammary Glands, Human, Cell Line, Tumor (PMID 27989139)
- the compound results in increased positive regulation of transcription from RNA polymerase II promoter in response to oxidative stress, in Hep G2 Cells (PMID 25742418)

Compound: tetrachlorobenzoquinone (MeSH C000591600)
